Curated chemical-gene interactions, Comparative Toxicogenomics Database
Organism: Homo sapiens

The compound results in increased expression of:
- IL6, TNFRSF1B (PMID 20123637)

Compound: hopane (MeSH C025206)
